# glutamate synthase (NADPH)
EC 1.4.1.13
Class: Oxidoreductases > Acting on the CH-NH2 group of donors > With NAD+ or NADP+ as acceptor
Systematic name: L-glutamate:NADP+ oxidoreductase (transaminating)
Also called: glutamate (reduced nicotinamide adenine dinucleotide phosphate) synthase; L-glutamate synthase; L-glutamate synthetase; glutamate synthetase (NADP); NADPH-dependent glutamate synthase; glutamine-ketoglutaric aminotransferase; NADPH-glutamate synthase; NADPH-linked glutamate synthase; glutamine amide-2-oxoglutarate aminotransferase (oxidoreductase, NADP); L-glutamine:2-oxoglutarate aminotransferase, NADPH oxidizing; GOGAT

## Reaction
2 L-glutamate + NADP+ = L-glutamine + 2-oxoglutarate + NADPH + H+ (overall reaction)
(1a) L-glutamate + NH3 = L-glutamine + H2O
(1b) L-glutamate + NADP+ + H2O = NH3 + 2-oxoglutarate + NADPH + H+

## Reactions in KEGG
2 L-Glutamate + NADP+ <=> L-Glutamine + 2-Oxoglutarate + NADPH + H+ (R00114)
L-Glutamine + H2O <=> L-Glutamate + Ammonia (R00256)
L-Glutamate + NADP+ + H2O <=> 2-Oxoglutarate + Ammonia + NADPH + H+ (R00248)

## Substrates
L-glutamate; NADP+; NH3; H2O

## Products
L-glutamine; 2-oxoglutarate; NADPH; H+; H2O; NH3

## Pathways
Alanine, aspartate and glutamate metabolism (map00250)
Nitrogen metabolism (map00910)
Metabolic pathways (map01100)
Biosynthesis of secondary metabolites (map01110)
Microbial metabolism in diverse environments (map01120)

## Comment
Binds FMN, FAD, 2 [4Fe-4S] clusters and 1 [3Fe-4S] cluster. The reaction takes place in the direction of L-glutamate production. The protein is composed of two subunits, alpha and beta. The alpha subunit is composed of two domains, one hydrolysing L-glutamine to NH3 and L-glutamate (cf. EC 3.5.1.2, glutaminase), the other combining the produced NH3 with 2-oxoglutarate to produce a second molecule of L-glutamate (cf. EC 1.4.1.4, glutamate dehydrogenase [NADP+]). The beta subunit transfers electrons from the cosubstrate. The NH3 is channeled within the alpha subunit through a 31 A channel. The chanelling is very efficient and in the intact alpha-beta complex ammonia is produced only within the complex. In the absence of the beta subunit, coupling between the two domains of the alpha subunit is compromised and some ammonium can leak.

## Orthologs
glutamate synthase (NADPH) large chain (gltB, K00265): E. coli gltB
glutamate synthase (NADPH) small chain (gltD, K00266): E. coli gltD

## History
EC 1.4.1.13 created 1972 as EC 2.6.1.53, transferred 1976 to EC 1.4.1.13, modified 2001, modified 2012

## References
Miller RE and Stadtman ER. Glutamate synthase from Escherichia coli. An iron-sulfide flavoprotein. J Biol Chem 247:7407-19 (1972) PMID:4565085
Tempest DW et al. Synthesis of glutamate in Aerobacter aerogenes by a hitherto unknown route. Biochem J 117:405-7 (1970) PMID:5420057
Vanoni MA and Curti B. Glutamate synthase: a complex iron-sulfur flavoprotein. Cell Mol Life Sci 55:617-38 (1999) PMID:10357231
Ravasio S et al. Determination of the midpoint potential of the FAD and FMN flavin cofactors and of the 3Fe-4S cluster of glutamate synthase. Biochemistry 40:5533-41 (2001) PMID:11331018
